Protein: Srpk1 (serine/arginine-rich protein specific kinase 1)
Species: Mus musculus
Database: PhosphoSitePlus regulatory sites
Protein type: EC 2.7.11.1; KINASE; Kinase, protein; Protein kinase, CMGC; Protein kinase, Ser/Thr (non-receptor)
UniProt: O70551

Modified sites with a known effect (1):
- S51 phosphorylation: QEEEILGsDDDEQED | process: chromatin organization, altered | PMID 36765089
